MNXR187843: reaction in the MetaNetX namespace

Reaction: ATP + Nucleoside-Diphosphates = ADP + Nucleoside-Triphosphates
Mass and charge balanced.

The same reaction in each source database:
- ModelSEED rxn48168: ATP + Nucleoside-Diphosphates = ADP + Nucleoside-Triphosphates
